CLINT1: innate immunity interactions
Curated in InnateDB. Organism: Homo sapiens.

CLINT1 interacts with ELAVL1 (physical association; CLINT1 rna). anti bait coimmunoprecipitation, epithelial cell, cervical cancer cell line, PMID 19322201